Reactions and enzymes of one metabolic pathway
1. (2E,6E)-farnesyl diphosphate + 3-methylbut-3-en-1-yl diphosphate = all-trans-dodecaprenyl diphosphate + diphosphate
   enzyme:  (EC 2.5.1)
   note: natural substrates
   ids: MetaCyc RXN-9139
Gene names in square brackets are Swiss-Prot proteins with that EC number.

Pathway: dodecaprenyl diphosphate biosynthesis (MetaCyc pathway; reactions matched in BKMS-react)